MNXR131215: sterol 24-C-methyltransferase

Reaction: S-adenosyl-L-homocysteine (MNXM1102167) + 24(28)-Methylenelanosterol (MNXM164172) = (S)-S-adenosyl-L-methionine (MNXM1363766) + lanosterol (MNXM736942)
Not balanced or not checked.
Compounds:
- S-adenosyl-L-homocysteine (MNXM1102167; chebi:57856), C14H20N6O5S, charge 0, SMILES NC1=NC=NC2=C1N=CN2[C@@H]1O[C@H](CSCC[C@H]([NH3+])C(=O)[O-])[C@@H](O)[C@H]1O
- 24(28)-Methylenelanosterol (MNXM164172; sabiorkM:27550)
- (S)-S-adenosyl-L-methionine (MNXM1363766; chebi:142094), C15H23N6O5S, charge 1, SMILES C[S@@+](CC[C@H]([NH3+])C(=O)[O-])C[C@H]1O[C@@H](N2C=NC3=C2N=CN=C3N)[C@H](O)[C@@H]1O
- lanosterol (MNXM736942; chebi:16521), C30H50O, charge 0, SMILES CC(C)=CCC[C@@H](C)[C@H]1CC[C@@]2(C)C3=C(CC[C@]12C)[C@@]1(C)CC[C@H](O)C(C)(C)[C@@H]1CC3
EC numbers: 2.1.1.41 (sterol 24-C-methyltransferase)

The same reaction in each source database:
- SABIO-RK 12310: S-Adenosyl-L-methionine + Lanosterol = S-Adenosyl-L-homocysteine + 24(28)-Methylenelanosterol
